OptFlux repository model iCyp752: Butirosin and neomycin biosynthesis
Organism: an organism that the file does not name
2 reactions and 1 gene.
The model file names no subsystems; reactions are grouped by the subsystem or pathway that their identifiers have in BiGG, VMH, KEGG or MetaCyc, so a group may be only a fragment of its pathway.

1. FMNH2:NADP+ oxidoreductase, EC 1.5.1.29
   H+ + NADPH + FMN => NADP + FMNH2  (cytosol)
   Genes: PCC8801_1182

2. FMNH2:NAD+ oxidoreductase, EC 1.5.1.29
   NADH + H+ + FMN => NAD + FMNH2  (cytosol)
   Genes: PCC8801_1182